EC 4.98.1.1: protoporphyrin ferrochelatase (BRENDA) (part 3 of 8)
Reaction: protoheme + 2 H+ = protoporphyrin + Fe2+

Substrates and products (continued):
- protoporphyrin IX + Zn2+ -> Zn2+-protoporphyrin IX + H+; Mus musculus [Shi 2006b]
- Sn2+-protoporphyrin + H+ -> protoporphyrin + Sn2+; Homo sapiens [Taketani 2007]
- Zn2+-mesoporphyrin + H+ -> mesoporphyrin + Zn2+; Mus musculus, Homo sapiens [Taketani 2007]
- Zn2+-protoporphyrin + H+ -> protoporphyrin + Zn2+; Mus musculus, Homo sapiens [Taketani 2007]

Cofactors:
- [2FE-2S] cluster, overview; Mus musculus, Homo sapiens [Ferreira 1999]
- [2FE-2S]-cluster, one cluster per monomer, overview; Homo sapiens [Dailey 2000]
- two [2Fe-2S]-clusters per enzyme molecule; Homo sapiens [Wu 2001]
- 2Fe-2S-center (PpfC contains a 2Fee2S cluster); Vibrio vulnificus [Kim 2018]
- [2Fe-2S]-center; Homo sapiens [Asuru 2011, Asuru 2012]
- [2Fe-2S]-center (ferrochelatase possesses an iron-sulfur [2Fe-2S] cluster that does not participate in catalysis); Mus musculus, Homo sapiens [Crooks 2010]
- heme; Homo sapiens [Wang 2013a, Medlock 2021]

Metals and ions:
- no [2Fe-2S] cluster; Pseudomonas aeruginosa [Shepherd 2006]
- [2Fe-2S]cluster; Mus musculus, Drosophila melanogaster [Lloyd 1996, Sellers 1998]
- Ca2+ (absolute requirement); Rattus norvegicus [Simpson 1977]
- Cd2+; Homo sapiens [Taketani 2007]
- Cd2+ (human ferrochelatase is capable of catalyzing the insertion of the inhibitory metal ion Cd2+ into a porphyrin macrocycle); Homo sapiens [Medlock 2009]
- Co2+; Homo sapiens [Taketani 2007, Bencze 2007]
- Cu2+; Bacillus subtilis [Hansson 1994]
- Cu2+ (0.1 mM, causes 4fold increase in activity); Chironomus sp. [Leung 2004]
- Cu2+ (binding interaction of copper with histidine-60, the highly conserved H60 is a key molecular determinant in directing a catalytically competent mode of metal binding in the active site); Chironomidae [Wong 2006]
- Cu2+ (decrease in activity); Rattus norvegicus [Mailer 1980]
- Cu2+ (inhibition); Rattus norvegicus, Cereibacter sphaeroides [Taketani 1981, Dailey 1982, Dailey 1986b]
- Cu2+ (stimulation); Novispirillum itersonii, Cereibacter sphaeroides [Dailey 1977, Dailey 1986b]
- Fe2+; Mus musculus, Homo sapiens [Taketani 2007, Medlock 2007b, Chen 2010]
- Fe2+ (contains 1.8 mol iron per mol ferrochelatase); Homo sapiens [Asuru 2012]
- Fe2+ (contains [2Fe-2S] cluster); Mycobacterium tuberculosis [Shepherd 2006]
- Fe2+ (contains [2Fe-2S] cluster that is coordinated by a group of four cysteine residues contained in an internal amino acid segment of ca. 20 residues in length, role for the [2Fe-2S] cluster in iron affinity); Myxococcus xanthus [Shepherd 2006]
- Fe2+ (contains [2Fe-2S] clusters that are coordinated by a group of four cysteine residues contained in an internal amino acid segment of ca. 20 residues in length, role for the [2Fe-2S] cluster in iron affinity); Azotobacter vinelandii, Bdellovibrio bacteriovorus [Shepherd 2006]
- Fe2+ (contains a [2Fe-2S] cluster); Caulobacter vibrioides [Shepherd 2006]
- Fe2+ (in ration 1:1 with heme protein); Chironomidae [Leung 2001]
- Fe2+ (metal ion chelation, with a rate constant of 0.96 s-1, is ca. 10times faster than the rate-determining step in the steady state); Homo sapiens [Hoggins 2007]
- Fe2+ (no [2Fe-2S] cluster, contains three of the four cluster-ligating cysteine residues); Pseudomonas putida [Shepherd 2006]
- Fe2+ (present in the cluster of the recombinant enzyme complex); Chironomus sp. [Leung 2004]
- Fe2+ (single iron in the active site, coordinated in a square pyramidal fashion by two amino acid residues, His183 and Glu264, and three water molecules); Bacillus subtilis [Hansson 2007]
- Fe2+ (the posttranslational stability of the heme biosynthetic enzyme ferrochelatase is dependent on iron availability. Decreased Fe-S cluster availability because of cellular iron depletion or impaired Fe-S cluster assembly causes reduced maturation and stabilization of apoferrochelatase); Mus musculus, Homo sapiens [Crooks 2010]
- Hg2+ (human ferrochelatase is capable of catalyzing the insertion of the inhibitory metal ion Hg2+ into a porphyrin macrocycle); Homo sapiens [Medlock 2009]
- Iron; Vibrio vulnificus [Kim 2018]
- Mg2+; Bacillus subtilis [Hansson 2007]
- Mg2+ (0.1 mM, reduces the enzymatic activity by more than 60%); Chironomus sp. [Leung 2004]
- Mg2+ (stimulates Zn2+ insertion by Bacillus subtilis ferrochelatase); Bacillus subtilis [Hansson 2006]
- Mn2+ (0.1 mM, reduces the enzymatic activity by more than 60%); Chironomus sp. [Leung 2004]
- Mn2+ (human ferrochelatase is capable of catalyzing the insertion of the inhibitory metal ion Mn2+ into a porphyrin macrocycle); Homo sapiens [Medlock 2009]
- Pb2+ (0.1 mM, reduces the enzymatic activity by more than 60%); Chironomus sp. [Leung 2004]
- Sn2+; Homo sapiens [Taketani 2007]
- Zn2+; Mus musculus, Homo sapiens, Bacillus subtilis [Shi 2006b, Taketani 2007, Hansson 2007]
- Zn2+ (0.1 mM, inhibits over 90% of the enzyme activity); Chironomus sp. [Leung 2004]
- Zn2+ (quenches the fluorescence of Bacillus subtilis ferrochelatase); Bacillus subtilis [Hansson 2006]
- Zn2+ (zinc is an effective inhibitor of the reaction as well as being a substrate); Homo sapiens [Davidson 2009]

Activators (+):
- b5 reductase required for the full enzyme activity; Mus musculus [Taketani 2007]
- recombinant ferrochelatase exhibits iron removal activity when added together with purified recombinant b5 reductase; Homo sapiens [Taketani 2007]
- ultrasound application during FeCH extraction leads to an improved enzymatic activity and further increase in the formation of Zn-protoporphyrin (ZnPP) method of increasing the enzyme catalysis, optimization, overview. Improvement of the rate of ZnPP formation with ultrasound extraction by up to 33.3% compared to conventional extraction; Sus scrofa [Abril 2021]
- ascorbate (optimum activity at 6 mM ascorbate); Thermus thermophilus, Sus scrofa, Saccharomyces cerevisiae [Chau 2011]
- Cu2+ (0.1 mM, causes 4fold increase in activity); Chironomus sp. [Leung 2004]
- L-cysteine (optimum activity at 6 mM L-cysteine); Thermus thermophilus, Sus scrofa, Saccharomyces cerevisiae [Chau 2011]
- NaCl (optimum activity at 100 mM NaCl); Thermus thermophilus, Sus scrofa, Saccharomyces cerevisiae [Chau 2011]

Inhibitors (-):
- no Ni2+ substrate inhibition of ferrochelatase is observed; Rattus norvegicus [McIntyre 2011]
- no inhibition by deuteroporphyrin; Homo sapiens [Davidson 2009]
- siRNA-mediated knockdown of ferrochelatase suppresses heme synthesis and significantly increases intracellular protoporphyrin IX (PpIX) accumulation, this improves the phototoxicity of 5-aminolevulinic acid-based photodynamic therapy in urothelial cancer cell lines; Homo sapiens [Miyake 2009]
- the inhibitory metals Hg, Cd, and Mn all serve as substrates for the enzyme in that they are inserted into the porphyrin macrocycle. The crystallographic data indicate that the inhibition of ferrochelatase by these metals occurs because the metallated product is poorly released from the enzyme and is not due to a selection mechanism that occurs prior to chelation; Homo sapiens [Medlock 2009]
- the presence of pigments results in lower enzyme activity; Synechocystis sp. [Storm 2013]
- unknown mitochondrial compound with a molecular mass greater than 10 kD, reversible inhibition; Saccharomyces cerevisiae [Lange 2004]
- 2,2'-dipyridyl; Rattus norvegicus [Jacobs 1998]
- Cd2+; Cereibacter sphaeroides, Homo sapiens, Mus musculus [Jones 1970b, Sellers 1997, Dailey 2000]
- Cd2+ (the crystallographic data indicate that the inhibition of ferrochelatase by Cd2+ occurs because the metallated product is poorly released from the enzyme and is not due to a selection mechanism that occurs prior to chelation); Homo sapiens [Medlock 2009]
- Co2+; Novispirillum itersonii, Rattus norvegicus, Gallus gallus [Dailey 1977, Taketani 1981, Hanson 1984]
- Co2+ (substrate inhibition occurs when assayed in the absence of metal ion-complexing buffer components); Mus musculus [Hunter 2010]
- Cu2+; Rattus norvegicus, Cereibacter sphaeroides [Taketani 1981, Dailey 1982]
- Cu2+ (substrate inhibition occurs when assayed in the absence of metal ion-complexing buffer components); Mus musculus [Hunter 2010]
- deferoxamine; Homo sapiens [Amo 2009]
- deuteroporphyrin IX; Homo sapiens [Davidson 2009]
- divalent cations; Novispirillum itersonii [Dailey 1977]
- EDTA; Homo sapiens [Mansi 2022]
- Fe2+ (Zn2+-chelatase activity); Saccharomyces cerevisiae [Camadro 1982]
- heme; Novispirillum itersonii, Bos taurus [Dailey 1977, Dailey 1983]
- hemin; Cereibacter sphaeroides [Dailey 1982]
- Hg2+; Cereibacter sphaeroides, Bos taurus, Gallus gallus, Homo sapiens, Mus musculus [Dailey 1982, Dailey 1983, Hanson 1984, Sellers 1997, Dailey 2000]
- Hg2+ (the crystallographic data indicate that the inhibition of ferrochelatase by Hg2+ occurs because the metallated product is poorly released from the enzyme and is not due to a selection mechanism that occurs prior to chelation); Homo sapiens [Medlock 2009]
- iodacetic acid; Homo sapiens [Blom 1990]
- iodoacetamide; Rattus norvegicus, Cereibacter sphaeroides, Gallus gallus [Taketani 1981, Dailey 1982, Hanson 1984]
- metalloporphyrin (containing Fe2+, Co2+, Zn2+, Sn2+); Mus musculus [Dailey 2000]
- metalloporphyrins; Hordeum vulgare [Little 1976]
- Mg2+ (0.1 mM, reduces the enzymatic activity by more than 60%); Chironomus sp. [Leung 2004]
- Mg2+-protoporphyrin; Cereibacter sphaeroides [Jones 1970b]
- Mn2+; Rattus norvegicus, Bos taurus, Gallus gallus, Homo sapiens, Mus musculus [Taketani 1981, Dailey 1983, Hanson 1984, Sellers 1997, Dailey 2000, Amo 2009]
- Mn2+ (0.1 mM, reduces the enzymatic activity by more than 60%); Chironomus sp. [Leung 2004]
- Mn2+ (the crystallographic data indicate that the inhibition of ferrochelatase by Mn2+ because the metallated product is poorly released from the enzyme and is not due to a selection mechanism that occurs prior to chelation); Homo sapiens [Medlock 2009]
- monobromobimane; Cereibacter sphaeroides [Dailey 1986a]
- N-alkylated porphyrins; Homo sapiens, Mus musculus [Sellers 1997]
- N-alkylated porphyrins investigation of structural requirements; Mus musculus [De Matteis 1985]
- N-ethylmaleimide; Cereibacter sphaeroides, Gallus gallus, Homo sapiens [Dailey 1982, Hanson 1984, Dailey 1986a, Blom 1990]
- N-methyl mesoporphyrin (transition-state inhibitor); Bacillus subtilis [Shipovskov 2005]
- N-methyl mesoporphyrin IX (NMMP); Homo sapiens [Mansi 2022]
- N-methyl mesoporphyrin IX (specific inhibitor); Synechocystis sp. PCC 6803 [Pazdernik 2019]
- N-methylmesoporphyrin; Rattus norvegicus, Bacillus subtilis [Jacobs 1998, Lecerof 2000, Wang 2013b]
- N-Methylprotoporphyrin; Bos taurus, Cereibacter sphaeroides [Dailey 1983, Dailey 1986a]
- N-Methylprotoporphyrin (50% inhibition at 1 nM); Pisum sativum [Cornah 2002]
- N-Methylprotoporphyrin (50% inhibition at 4 nM); Cucumis sativus [Suzuki 2000]
- N-Methylprotoporphyrin (binds to wild-type ferrochelatase and P255R mutant via a two-step pathway with a kinetically significant intermediate, firstly formation of an initial complex, which subsequently is rearranged into a more stable complex, secondly slow conformational change of the inhibitorprotein complex); Mus musculus [Shi 2006b]
- N-methylprotoporphyrin IX; Synechocystis sp. [Sobotka 2005]
- Ni2+ (substrate inhibition occurs when assayed in the absence of metal ion-complexing buffer components); Mus musculus [Hunter 2010]
- O2; Rattus norvegicus [Porra 1967]
- p-chloromercuribenzoate; Homo sapiens [Blom 1990]
- Pb2+; Novispirillum itersonii, Rattus norvegicus, Cereibacter sphaeroides, Bos taurus, Gallus gallus, Homo sapiens, Mus musculus [Dailey 1977, Taketani 1981, Dailey 1982, Dailey 1983, Hanson 1984, Sellers 1997, Blom 1990, Dailey 2000, Medlock 2007a]
- Pb2+ (0.1 mM, reduces the enzymatic activity by more than 60%); Chironomus sp. [Leung 2004]
- porphyrin (high porphyrin concentrations noticeably increase the extent of zinc inhibition); Homo sapiens [Davidson 2009]
- porphyrin isomer (competitive); Mus musculus [Dailey 2000]
- protohaem; Cereibacter sphaeroides [Jones 1970b]
- sulfhydryl reagents; Novispirillum itersonii, Rattus norvegicus [Dailey 1977, Taketani 1981]
- Zn2+; Rattus norvegicus [Taketani 1981]
- Zn2+ (0.1 mM, inhibits over 90% of the enzyme activity); Chironomus sp. [Leung 2004]
- Zn2+ (iron-chelatase activity); Saccharomyces cerevisiae [Camadro 1982]
- Zn2+ (substrate inhibition occurs when assayed in the absence of metal ion-complexing buffer components); Mus musculus [Hunter 2010]
- Zn2+ (uncompetitive substrate inhibitor, zinc inhibition is enhanced by increasing porphyrin concentration, zinc inhibits by binding to an enzyme-product complex and is likely to be the second substrate in an ordered mechanism, this inhibition is not observed in the presence of higher concentrations of the detergent cholate, and it is likely that increasing detergent concentrations also increases KM for deuteroporphyrin Ix as substrate and so reduces the concentration of enzymeproduct species for the inhibitor to bind); Homo sapiens [Davidson 2009]

Ki:
- Ki-values of porphyrin isomers that are not substrates are in the range of 0.013-0.07 mM, Ki-values of metalloporphyrin isomers that are not substrates are in the range of 0.002-0.013 mM, Ki-values for metal inhibitors are in the range of 0.01-0.05 mM; Mus musculus [Dailey 2000]
- 0.0014 mM for N-Methylprotoporphyrin (wild-type); Mus musculus [Shi 2006b]
- 0.00251 mM for N-Methylprotoporphyrin (mutant P255G); Mus musculus [Shi 2006b]
- 0.007 mM for Ni2+ (wild type enzyme, at pH 8.0, temperature not specified in the publication); Mus musculus [Hunter 2010]
- 0.0712 mM for deuteroporphyrin IX (for the human ferrochelatase (R115L)-catalyzed insertion of zinc into deuteroporphyrin); Homo sapiens [Davidson 2009]
- 0.3376 mM for deuteroporphyrin IX (0.5% cholate, for the human ferrochelatase (R115L)-catalyzed insertion of zinc into deuteroporphyrin); Homo sapiens [Davidson 2009]
- 2.4 mM for Ni2+ (mutant enzyme F283L, at pH 8.0, temperature not specified in the publication); Mus musculus [Hunter 2010]

KM:
- kinetics of ZnPP formation using a FeCH extract from pork liver obtained by conventional and continuous ultrasound extraction for 5 min, the latter resulting in higher activity. And kinetics of ZnPP formation using a FeCH extract from pork liver obtained by continuous ultrasound extraction (US-C) and pulsed ultrasound extraction, the first resulting in higher activity; Sus scrofa [Abril 2021]
- zinc-protoporphyrin formation kinetics, overview; Sus scrofa [Abril 2022]
- 0.00017 mM for Zn2+ (for the human ferrochelatase (R115L)-catalyzed insertion of zinc into deuteroporphyrin); Homo sapiens [Davidson 2009]
- 0.00022 mM for protoporphyrin IX (wild type enzyme, with Zn2+ as cosubstrate, at pH 8.0 and 30°C); Synechocystis sp. [Storm 2013]
- 0.00026 mM for protoporphyrin IX (wild type enzyme, with Ni2+ as cosubstrate, 0.1 M Tris-acetate, pH 8.0, 0.5 M NaCl, 0.1% (v/v) Tween 80, at 30°C); Rattus norvegicus [McIntyre 2011]
- 0.00029 mM for protoporphyrin IX (mutant enzyme S143T, with Ni2+ as cosubstrate, 0.1 M Tris-acetate, pH 8.0, 0.5 M NaCl, 0.1% (v/v) Tween 80, at 30°C); Rattus norvegicus [McIntyre 2011]
- 0.0003 mM for protoporphyrin IX (mutant enzyme FeChDELTA347, with Zn2+ as cosubstrate, at pH 8.0 and 30°C); Synechocystis sp. [Storm 2013]
- 0.00044 mM for protoporphyrin IX (mutant D76G/K102T, pH 7.6, 30°C, unaerobic conditions); Bacillus subtilis [Kwon 2004]
- 0.00048 mM for Fe2+ (mutant Q248P/S249G/K250P/G252W, pH 8.1, 30°C); Mus musculus [Shi 2004]
- 0.000488 mM for Zn2+ (wild type enzyme, at pH 8.0 and 30°C); Synechocystis sp. [Storm 2013]
- 0.00078 mM for protoporphyrin IX (mutant E61K, pH 7.6, 30°C, unaerobic conditions); Bacillus subtilis [Kwon 2004]
- 0.00079 mM for protoporphyrin IX (mutant T302A, pH 7.6, 30°C, unaerobic conditions); Bacillus subtilis [Kwon 2004]
- 0.00083 mM for protoporphyrin IX (R31G, pH 7.6, 30°C, unaerobic conditions); Bacillus subtilis [Kwon 2004]
- 0.000836 mM for Zn2+ (mutant enzyme FeChDELTA347, at pH 8.0 and 30°C); Synechocystis sp. [Storm 2013]
- 0.00086 mM for protoporphyrin IX (E61K/L185Q/G212D, pH 7.6, 30°C, unaerobic conditions); Bacillus subtilis [Kwon 2004]
- 0.00091 mM for protoporphyrin IX (wild-type, pH 7.6, 30°C, unaerobic conditions); Bacillus subtilis [Kwon 2004]
- 0.001 mM for protoporphyrin IX (wild type enzyme, at pH 8.0, temperature not specified in the publication); Mus musculus [Hunter 2010]
- 0.00108 mM for Fe2+ (mutant K250M/V251L/W256Y, pH 8.1, 30°C); Mus musculus [Shi 2004]
- 0.0011 mM for Zn2+ (pH 8.0, 37°C); Sus scrofa [Chau 2010]
- 0.00113 mM for Fe2+ (mutant V251L, pH 8.1, 30°C); Mus musculus [Shi 2004]
- 0.00123 mM for protoporphyrin IX (mutant enzyme F323L, with Ni2+ as cosubstrate, 0.1 M Tris-acetate, pH 8.0, 0.5 M NaCl, 0.1% (v/v) Tween 80, at 30°C); Rattus norvegicus [McIntyre 2011]
- 0.0013 mM for protoporphyrin IX (M11V/G104A, pH 7.6, 30°C, unaerobic conditions); Bacillus subtilis [Kwon 2004]
- 0.0014 mM for protoporphyrin IX (wild-type, pH 8.1, 30°C); Mus musculus [Shi 2004]
- 0.0014 mM for protoporphyrin IX (wild-type, under strictly anaerobic conditions); Mus musculus [Shi 2006a]
- 0.00146 mM for Fe2+ (mutant P255R, pH 8.1, 30°C); Mus musculus [Shi 2004]
- 0.0015 mM for Zn2+ (0.5% cholate, for the human ferrochelatase (R115L)-catalyzed insertion of zinc into deuteroporphyrin); Homo sapiens [Davidson 2009]
- 0.00172 mM for protoporphyrin IX (wild type enzyme, with Fe2+ as cosubstrate, 0.1 M Tris-acetate, pH 8.0, 0.5 M NaCl, 0.1% (v/v) Tween 80, at 30°C); Rattus norvegicus [McIntyre 2011]
- 0.00182 mM for protoporphyrin IX (mutant V251L, pH 8.1, 30°C); Mus musculus [Shi 2004]
- 0.0019 mM for Fe2+ (wild-type, pH 8.1, 30°C); Mus musculus [Shi 2004]
- 0.002 mM for protoporphyrin (non-saturating Fe2+ concentration); Spinacia oleracea [Jones 1968]
- 0.00226 mM for Fe2+ (wild type enzyme, 0.1 M Tris-acetate, pH 8.0, 0.5 M NaCl, 0.1% (v/v) Tween 80, at 30°C); Rattus norvegicus [McIntyre 2011]
- 0.00243 mM for protoporphyrin IX (mutant enzyme S143T/F323L, with Ni2+ as cosubstrate, 0.1 M Tris-acetate, pH 8.0, 0.5 M NaCl, 0.1% (v/v) Tween 80, at 30°C); Rattus norvegicus [McIntyre 2011]
- 0.00251 mM for protoporphyrin IX (mutant P255G, under strictly anaerobic conditions); Mus musculus [Shi 2006a]
- 0.0026 mM for deuteroporphyrin IX (for the human ferrochelatase (R115L)-catalyzed insertion of zinc into deuteroporphyrin); Homo sapiens [Davidson 2009]
- 0.00265 mM for protoporphyrin IX (mutant P255R, pH 8.1, 30°C); Mus musculus [Shi 2004]
- 0.00265 mM for protoporphyrin IX (mutant P255R, under strictly anaerobic conditions); Mus musculus [Shi 2006a]
- 0.0028 mM for Fe2+ (mutant C341S); Caulobacter vibrioides [Shepherd 2006]
- 0.00291 mM for Fe2+ (mutant enzyme S143T, 0.1 M Tris-acetate, pH 8.0, 0.5 M NaCl, 0.1% (v/v) Tween 80, at 30°C); Rattus norvegicus [McIntyre 2011]
- 0.00317 mM for Zn2+; Bos taurus [Nakahashi 1990]
- 0.00351 mM for Fe2+; Bos taurus [Nakahashi 1990]
- 0.0038 mM for Fe2+ (in complex with protoporphyrinogen dehydrogenase PgdH1, pH 8.0, 30°C); Vibrio vulnificus [Kim 2018]
- 0.0039 mM for Fe2+ (free enzyme, pH 8.0, 30°C); Vibrio vulnificus [Kim 2018]
- 0.004 mM for mesoporphyrin (non-saturating Fe2+ concentration); Spinacia oleracea [Jones 1968]
- 0.0047 mM for Fe2+ (pH 7.7, 28°C); Cucumis sativus [Suzuki 2000]
- 0.0047 mM for mesoporphyrin IX (mutant C341S); Caulobacter vibrioides [Shepherd 2006]
- 0.005 mM for protoporphyrin IX (mutant enzyme F283L, at pH 8.0, temperature not specified in the publication); Mus musculus [Hunter 2010]
- 0.00515 mM for Fe2+ (mutant S249A/K250Q/V251C, pH 8.1, 30°C); Mus musculus [Shi 2004]
- 0.0052 mM for Co2+ (pH 7.4, 21°C, wild-type enzyme); Bacillus subtilis [Hansson 2011]
- 0.0052 mM for Co2+ (wild type enzyme, in 100 mM tris(hydroxymethyl)aminomethane-HCl, pH 7.4, temperature not specified in the publication); Bacillus subtilis [Hansson 2011]
- 0.00547 mM for protoporphyrin IX (mutant enzyme F323L, with Fe2+ as cosubstrate, 0.1 M Tris-acetate, pH 8.0, 0.5 M NaCl, 0.1% (v/v) Tween 80, at 30°C); Rattus norvegicus [McIntyre 2011]
- 0.00558 mM for protoporphyrin IX (mutant enzyme S143T/F323L, with Fe2+ as cosubstrate, 0.1 M Tris-acetate, pH 8.0, 0.5 M NaCl, 0.1% (v/v) Tween 80, at 30°C); Rattus norvegicus [McIntyre 2011]
- 0.0057 mM for hemin (pH 5.5, 45°C); Sus scrofa [Chau 2010]
- 0.0059 mM for protoporphyrin; Gallus gallus [Day 1998]
- 0.006 mM for Fe2+; Lactuca sativa [King 1968]
- 0.006 mM for Fe2+ (cosubstrate protoporphyrin); Spinacia oleracea [Jones 1968]
- 0.0061 mM for mesoporphyrin IX (mutant M267I, heterodimer, room temperature); Homo sapiens [Najahi-Missaoui 2005]
- 0.00613 mM for Co2+; Cereibacter sphaeroides [Jones 1970b]
- 0.0065 mM for Fe2+ (wild-type); Myxococcus xanthus [Shepherd 2006]
- 0.0066 mM for mesoporphyrin IX (pH 8.0, 37°C); Sus scrofa [Chau 2010]
- 0.0067 mM for Fe2+; Homo sapiens [Okuda 1994]
- 0.00684 mM for protoporphyrin IX (mutant S249A/K250Q/V251C, pH 8.1, 30°C); Mus musculus [Shi 2004]
- 0.00684 mM for protoporphyrin IX (mutant S249A/K250Q/V251C, under strictly anaerobic conditions); Mus musculus [Shi 2006a]
- 0.00728 mM for Fe2+ (mutant enzyme S143T/F323L, 0.1 M Tris-acetate, pH 8.0, 0.5 M NaCl, 0.1% (v/v) Tween 80, at 30°C); Rattus norvegicus [McIntyre 2011]
- 0.0077 mM for mesoporphyrin (mutant H388A, 37°C); Homo sapiens [Ohgari 2005]
- 0.008 mM for mesoporphyrin IX; Bdellovibrio bacteriovorus [Shepherd 2006]
- 0.008 mM for protoporphyrin; Bacillus subtilis [Hansson 1994]
- 0.00819 mM for protoporphyrin; Homo sapiens [Sellers 1997]
- 0.0083 mM for Fe2+ (mutant M267I, heterodimer, room temperature); Homo sapiens [Najahi-Missaoui 2005]
- 0.00831 mM for protoporphyrin IX (mutant enzyme S143T, with Fe2+ as cosubstrate, 0.1 M Tris-acetate, pH 8.0, 0.5 M NaCl, 0.1% (v/v) Tween 80, at 30°C); Rattus norvegicus [McIntyre 2011]
- 0.0085 mM for mesoporphyrin (wild-type, 37°C); Homo sapiens [Ohgari 2005]
- 0.0087 mM for mesoporphyrin IX (wild-type); Caulobacter vibrioides [Shepherd 2006]
- 0.0089 mM for mesoporphyrin IX; Pseudomonas putida [Shepherd 2006]
- 0.00895 mM for Fe2+ (mutant enzyme F323L, 0.1 M Tris-acetate, pH 8.0, 0.5 M NaCl, 0.1% (v/v) Tween 80, at 30°C); Rattus norvegicus [McIntyre 2011]
- 0.009 mM for protoporphyrin (in complex with protoporphyrinogen dehydrogenase PgdH1, pH 8.0, 30°C); Vibrio vulnificus [Kim 2018]
- 0.0092 mM for mesoporphyrin (mutant H388A, co-expressed with wild-type, 37°C); Homo sapiens [Ohgari 2005]
- 0.0092 mM for mesoporphyrin IX (mutant Q139L, heterodimer, room temperature); Homo sapiens [Najahi-Missaoui 2005]

References:
[Jones 1968] Jones, O.T.G. Ferrochelatase of spinach chloroplasts (1968), Biochem. J., 107, 113-119.
[King 1968] King, R.F.G.J.; Page, E.R. Ferrochelatase of lettuce chloroplasts (1968), Biochem. J., 110, 45.
[Jones 1970b] Jones, M.S.; Jones, O.T.G. Ferrochelatase of Rhodopseudomonas spheroides (1970), Biochem. J., 119, 453-462.
[Little 1976] Little, H.N.; Jones, O.T.G. The subcellular localization and properties of the ferrochelatase of etiolated barley (1976), Biochem. J., 156, 309-314.
[Simpson 1977] Simpson, D.M.; Poulson, R. Effects of lipids on the activity of ferrochelatase (1977), Biochim. Biophys. Acta, 482, 461-469.
[Dailey 1977] Dailey, H.A. Purification and characterization of the membrane-bound ferrochelatase from Spirillum itersonii (1977), J. Bacteriol., 132, 302-307.
[Mailer 1980] Mailer, K.; Poulson, R. Ferrochelatase: isolation and purification via affinity chromatography (1980), Biochem. Biophys. Res. Commun., 96, 777-784.
[Taketani 1981] Taketani, Sh.; Tokunaga, R. Rat liver ferrochelatase. Purification, properties, and stimulation by fatty acids (1981), J. Biol. Chem., 256, 12748-12753.
[Dailey 1982] Dailey, H.A. Purification and characterization of membrane-bound ferrochelatase from Rhodopseudomonas sphaeroides (1982), J. Biol. Chem., 257, 14714-14718.
[Porra 1967] Porra, R.J.; Vitols, K.S.; Labbe, R.F.; Newton, N.A. Studies on ferrochelatase. The effects of thiols and other factors on the determination of activity (1967), Biochem. J., 104, 321-327.
[Camadro 1982] Camadro, J.M.; Labbe, P. Kinetic studies of ferrochelatase in yeast. Zinc or iron as competing substrates (1982), Biochim. Biophys. Acta, 707, 280-288.
[Dailey 1983] Dailey, H.A.; Fleming, J.E. Bovine ferrochelatase. Kinetic analysis of inhibition by N-methylprotoporphyrin, manganese, and heme (1983), J. Biol. Chem., 258, 11453-11459.
[Hanson 1984] Hanson, J.W.; Dailey, H.A. Purification and characterization of chicken erythrocyte ferrochelatase (1984), Biochem. J., 222, 695-700.
[De Matteis 1985] De Matteis, F.; Gibbs, A.H.; Harvey, C. Studies on the inhibition of ferrochelatase by N-alkylated dicarboxylic porphyrins. Steric factors involved and evidence that the inhibition is reversible (1985), Biochem. J., 226, 537-544.
[Dailey 1986a] Dailey, H.A.; Fleming, J.E.; Harbin, B.M. Ferrochelatase from Rhodopseudomonas sphaeroides: substrate specificity and role of sulfhydryl and arginyl residues (1986), J. Bacteriol., 165, 1-5.
[Dailey 1986b] Dailey, H.A. Purification and characterization of bacterial ferrochelatase (1986), Methods Enzymol., 123, 408-415.
[Day 1998] Day, A.L.; Parsons, B.M.; Dailey, H.A. Cloning and characterization of Gallus and Xenopus ferrochelatases: presence of the [2Fe-2S] cluster in nonmammalian ferrochelatase (1998), Arch. Biochem. Biophys., 359, 160-169.
[Lloyd 1996] Lloyd, S.G.; Franco, R.; Moura, J.J.G.; Moura, I.; Ferreira, G.C.; Huynh, B.H. Functional necessity and physiochemical characteristics of the [2FE-2S] cluster in mammalian ferrochelatase (1996), J. Am. Chem. Soc., 118, 9892-9900.
[Hansson 1994] Hansson, M.; Hederstedt, L. Purification and characterisation of a water-soluble ferrochelatase from Bacillus subtilis (1994), Eur. J. Biochem., 220, 201-208.
[Jacobs 1998] Jacobs, J.M.; Sinclair, P.R.; Sinclair, J.F.; Gorman, N.; Walton, H.S.; Wood, S.G.; Nichols, C. Formation of zinc protoporphyrin in cultured hepatocytes: effects of ferrochelatase inhibition, iron chelation or lead (1998), Toxicology, 125, 95-105.
[Sellers 1998] Sellers, V.M.; Wang, K.F.; Johnson, M.K.; Dailey, H.A. Evidence that the fourth ligand to the [2Fe-2S] cluster in animal ferrochelatase is a cysteine. Characterization of the enzyme from Drosophila melanogaster (1998), J. Biol. Chem., 273, 22311-22316.
[Sellers 1997] Sellers, V.M.; Dailey, H.A. Expression, purification, and characterization of recombinant mammalian ferrochelatase (1997), Methods Enzymol., 281, 378-387.
[Nakahashi 1990] Nakahashi, Y.; Taketani, S.; Sameshima, Y.; Tokunaga, R. Characterization of ferrochelatase in kidney and erythroleukemia cells (1990), Biochim. Biophys. Acta, 1037, 321-327.
[Blom 1990] Blom, C.; Klasen, E.C.; Van Steveninck, J. Different characteristics of ferrochelatase in cultured fibroblasts of erythropoietic protoporphyria patients and normal controls (1990), Biochim. Biophys. Acta, 1039, 339-342.
[Okuda 1994] Okuda, M.; Kohno, H.; Furukawa, T.; Tokunaga, R.; Taketani, S. Overexpression in Escherichia coli, and one-step purification of the human recombinant ferrochelatase (1994), Biochim. Biophys. Acta, 1200, 123-128.
[Cornah 2002] Cornah, J.E.; Roper, J.M.; Pal Singh, D.; Smith, A.G. Measurement of ferrochelatase activity using a novel assay suggests that plastids are the major site of haem biosynthesis in both photosynthetic and non-photosynthetic cells of pea (Pisum sativum L.) (2002), Biochem. J., 362, 423-432.
[Dailey 2000] Dailey, H.A.; Dailey, T.A.; Wu, C.K.; Medlock, A.E.; Wang, K.F.; Rose, J.P.; Wang, B.C. Ferrochelatase at the millennium: structures, mechanisms and [2Fe-2S] clusters (2000), Cell. Mol. Life Sci., 57, 1909-1926.
[Ferreira 1999] Ferreira, G.C. Ferrochelatase (1999), Int. J. Biochem. Cell Biol., 31, 995-1000.
[Lecerof 2000] Lecerof, D.; Fodje, M.; Hansson, A.; Hansson, M.; Al-Karadaghi, S. Structural and mechanistic basis of porphyrin metallation by ferrochelatase (2000), J. Mol. Biol., 297, 221-232.
[Leung 2001] Leung, Y.K.; Ho, J.W. Purification and properties of ferrochelatase from Chironomidae larvae (2001), Mol. Cell. Biochem., 220, 161-167.
[Wu 2001] Wu, C.K.; Dailey, H.A.; Rose, J.P.; Burden, A.; Sellers, V.M.; Wang, B.C. The 2.0 A structure of human ferrochelatase, the terminal enzyme of heme biosynthesis (2001), Nat. Struct. Biol., 8, 156-160.
[Suzuki 2000] Suzuki, T.; Masuda, T.; Inokuchi, H.; Shimada, H.; Ohta, H.; Takamiya, K. Overexpression, enzymatic properties and tissue localization of a ferrochelatase of cucumber (2000), Plant Cell Physiol., 41, 192-199.
[Shi 2006a] Shi, Z.; Franco, R.; Haddad, R.; Shelnutt, J.A.; Ferreira, G.C. The conserved active-site loop residues of ferrochelatase induce porphyrin conformational changes necessary for catalysis (2006), Biochemistry, 45, 2904-2912.
[Najahi-Missaoui 2005] Najahi-Missaoui, W.; Dailey, H.A. Production and characterization of erythropoietic protoporphyric heterodimeric ferrochelatases (2005), Blood, 106, 1098-1104.
[Kwon 2004] Kwon, S.J.; Petri, R.; DeBoer, A.L.; Schmidt-Dannert, C. A high-throughput screen for porphyrin metal chelatases: application to the directed evolution of ferrochelatases for metalloporphyrin biosynthesis (2004), ChemBioChem, 5, 1069-1074.
[Ohgari 2005] Ohgari, Y.; Sawamoto, M.; Yamamoto, M.; Kohno, H.; Taketani, S. Ferrochelatase consisting of wild-type and mutated subunits from patients with a dominant-inherited disease, erythropoietic protoporphyria, is an active but unstable dimer (2005), Hum. Mol. Genet., 14, 327-334.
[Shi 2004] Shi, Z.; Ferreira, G.C. Probing the active site loop motif of murine ferrochelatase by random mutagenesis (2004), J. Biol. Chem., 279, 19977-19986.
[Lange 2004] Lange, H.; Muhlenhoff, U.; Denzel, M.; Kispal, G.; Lill, R. The heme synthesis defect of mutants impaired in mitochondrial iron-sulfur protein biogenesis is caused by reversible inhibition of ferrochelatase (2004), J. Biol. Chem., 279, 29101-29108.
[Sobotka 2005] Sobotka, R.; Komenda, J.; Bumba, L.; Tichy, M. Photosystem II assembly in CP47 mutant of Synechocystis sp. PCC 6803 is dependent on the level of chlorophyll precursors regulated by ferrochelatase (2005), J. Biol. Chem., 280, 31595-31602.
[Hansson 2006] Hansson, M.D.; Lindstam, M.; Hansson, M. Crosstalk between metal ions in Bacillus subtilis ferrochelatase (2006), J. Biol. Inorg. Chem., 11, 325-333.
[Shipovskov 2005] Shipovskov, S.; Karlberg, T.; Fodje, M.; Hansson, M.D.; Ferreira, G.C.; Hansson, M.; Reimann, C.T.; Al-Karadaghi, S. Metallation of the transition-state inhibitor N-methyl mesoporphyrin by ferrochelatase: implications for the catalytic reaction mechanism (2005), J. Mol. Biol., 352, 1081-1090.
[Leung 2004] Leung, Y.K.; Wong, K.F.; Lee, H.K.; Ho, J.W. Cloning and characterization of chironomidae ferrochelatase: copper activation of the purified ferrochelatase (2004), Mol. Cell. Biochem., 262, 225-231.
[Shepherd 2006] Shepherd, M.; Dailey, T.A.; Dailey, H.A. A new class of [2Fe-2S]-cluster-containing protoporphyrin (IX) ferrochelatases (2006), Biochem. J., 397, 47-52.
[Shi 2006b] Shi, Z.; Ferreira, G.C. Modulation of inhibition of ferrochelatase by N-methylprotoporphyrin (2006), Biochem. J., 399, 21-28.
[Taketani 2007] Taketani, S.; Ishigaki, M.; Mizutani, A.; Uebayashi, M.; Numata, M.; Ohgari, Y.; Kitajima, S. Heme synthase (ferrochelatase) catalyzes the removal of iron from heme and demetalation of metalloporphyrins (2007), Biochemistry, 46, 15054-15061.
[Hoggins 2007] Hoggins, M.; Dailey, H.A.; Hunter, C.N.; Reid, J.D. Direct measurement of metal ion chelation in the active site of human ferrochelatase (2007), Biochemistry, 46, 8121-8127.
[Hansson 2007] Hansson, M.D.; Karlberg, T.; Rahardja, M.A.; Al-Karadaghi, S.; Hansson, M. Amino acid residues His183 and Glu264 in Bacillus subtilis ferrochelatase direct and facilitate the insertion of metal ion into protoporphyrin IX (2007), Biochemistry, 46, 87-94.
[Bencze 2007] Bencze, K.Z.; Yoon, T.; Millan-Pacheco, C.; Bradley, P.B.; Pastor, N.; Cowan, J.A.; Stemmler, T.L. Human frataxin: Iron and ferrochelatase binding surface (2007), Chem. Commun. (Camb. ), 18, 1798-1800.
[Medlock 2007a] Medlock, A.E.; Dailey, T.A.; Ross, T.A.; Dailey, H.A.; Lanzilotta, W.N. A pi-helix switch selective for porphyrin deprotonation and product release in human ferrochelatase (2007), J. Mol. Biol., 373, 1006-1016.
[Medlock 2007b] Medlock, A.; Swartz, L.; Dailey, T.A.; Dailey, H.A.; Lanzilotta, W.N. Substrate interactions with human ferrochelatase (2007), Proc. Natl. Acad. Sci. USA, 104, 1789-1793.
[Wong 2006] Wong, K.F.; Ho, J.W. Identification of histidine-60 interaction with copper in activation of Chironomidae ferrochelatase (2006), Protein Pept. Lett., 13, 443-446.
[Chen 2010] Chen, W.; Dailey, H.A.; Paw, B.H. Ferrochelatase forms an oligomeric complex with mitoferrin-1 and Abcb10 for erythroid heme biosynthesis (2010), Blood, 116, 628-630.
[Amo 2009] Amo, T.; Kawanishi, N.; Uchida, M.; Fujita, H.; Oyanagi, E.; Utsumi, T.; Ogino, T.; Inoue, K.; Shuin, T.; Utsumi, K.; Sasaki, J. Mechanism of cell death by 5-aminolevulinic acid-based photodynamic action and its enhancement by ferrochelatase inhibitors in human histiocytic lymphoma cell line U937 (2009), Cell Biochem. Funct., 27, 503-515.
[Davidson 2009] Davidson, R.E.; Chesters, C.J.; Reid, J.D. Metal ion selectivity and substrate inhibition in the metal ion chelation catalyzed by human ferrochelatase (2009), J. Biol. Chem., 284, 33795-33799.
[Medlock 2009] Medlock, A.E.; Carter, M.; Dailey, T.A.; Dailey, H.A.; Lanzilotta, W.N. Product release rather than chelation determines metal specificity for ferrochelatase (2009), J. Mol. Biol., 393, 308-319.
[Miyake 2009] Miyake, M.; Ishii, M.; Kawashima, K.; Kodama, T.; Sugano, K.; Fujimoto, K.; Hirao, Y. siRNA-mediated knockdown of the heme synthesis and degradation pathways: modulation of treatment effect of 5-aminolevulinic acid-based photodynamic therapy in urothelial cancer cell lines (2009), Photochem. Photobiol., 85, 1020-1027.
[Chau 2010] Chau, T.T.; Ishigaki, M.; Kataoka, T.; Taketani, S. Porcine ferrochelatase: the relationship between iron-removal reaction and the conversion of heme to Zn-protoporphyrin (2010), Biosci. Biotechnol. Biochem., 74, 1415-1420.
[Crooks 2010] Crooks, D.; Ghosh, M.; Haller, R.; Tong, W.; Rouault, T. Posttranslational stability of the heme biosynthetic enzyme ferrochelatase is dependent on iron availability and intact iron-sulfur cluster assembly machinery (2010), Blood, 115, 860-869.
[Asuru 2011] Asuru, A.; Busenlehner, L. Analysis of human ferrochelatase iron binding via amide hydrogen/deuterium exchange mass spectrometry (2011), Int. J. Mass Spectrom., 302, 76-84.
[Hunter 2010] Hunter, G.; Ferreira, G. Identification and characterization of an inhibitory metal ion-binding site in ferrochelatase (2010), J. Biol. Chem., 285, 41836-41841.
[Hansson 2011] Hansson, M.D.; Karlberg, T.; Soederberg, C.A.; Rajan, S.; Warren, M.J.; Al-Karadaghi, S.; Rigby, S.E.; Hansson, M. Bacterial ferrochelatase turns human: Tyr13 determines the apparent metal specificity of Bacillus subtilis ferrochelatase (2011), J. Biol. Inorg. Chem., 16, 235-242.
[McIntyre 2011] McIntyre, N.R.; Franco, R.; Shelnutt, J.A.; Ferreira, G.C. Nickel(II) chelatase variants directly evolved from murine ferrochelatase: porphyrin distortion and kinetic mechanism (2011), Biochemistry, 50, 1535-1544.
[Asuru 2012] Asuru, A.P.; An, M.; Busenlehner, L.S. Dissection of porphyrin-induced conformational dynamics in the heme biosynthesis enzyme ferrochelatase (2012), Biochemistry, 51, 7116-7127.
[Chau 2011] Chau, T.T.; Ishigaki, M.; Kataoka, T.; Taketani, S. Ferrochelatase catalyzes the formation of Zn-protoporphyrin of dry-cured ham via the conversion reaction from heme in meat (2011), J. Agric. Food Chem., 59, 12238-12245.
[Wang 2013a] Wang, Y.; Wu, J.; Ju, J.; Shen, Y. Investigation by MD simulation of the key residues related to substrate-binding and heme-release in human ferrochelatase (2013), J. Mol. Model., 19, 2509-2518.
[Wang 2013b] Wang, Y.; Shen, Y. Is it possible for Fe2+ to approach protoporphyrin IX from the side of Tyr-13 in Bacillus subtilis ferrochelatase? An answer from QM/MM study (2013), J. Mol. Model., 19, 963-971.
[Storm 2013] Storm, P.; Tibiletti, T.; Hall, M.; Funk, C. Refolding and enzyme kinetic studies on the ferrochelatase of the cyanobacterium Synechocystis sp. PCC 6803 (2013), PLoS ONE, 8, e55569.
[Kim 2018] Kim, H.; Kim, H.; Lee, J.K. Biochemical characterization of protoporphyrinogen dehydrogenase and protoporphyrin ferrochelatase of Vibrio vulnificus and the critical complex formation between these enzymes (2018), Biochim. Biophys. Acta, 1862, 2674-2687 .
[Medlock 2021] Medlock, A.E.; Najahi-Missaoui, W.; Shiferaw, M.T.; Albetel, A.N.; Lanzilotta, W.N.; Dailey, H.A. Insight into the function of active site residues in the catalytic mechanism of human ferrochelatase (2021), Biochem. J., 478, 3239-3252 .
[Pazdernik 2019] Pazdernik, M.; Mares, J.; Pilny, J.; Sobotka, R. The antenna-like domain of the cyanobacterial ferrochelatase can bind chlorophyll and carotenoids in an energy-dissipative configuration (2019), J. Biol. Chem., 294, 11131-11143 .
[Abril 2022] Abril, B.; Sanchez-Torres, E.; Bou, R.; Benedito, J.; Garcia-Perez, J. Influence of pork liver drying on ferrochelatase activity for zinc protoporphyrin formation (2022), LWT-Food Sci. Technol., 171, 114128.
[Mansi 2022] Mansi, M.; Howley, R.; Chen, B. Methods to measure the inhibition of ABCG2 transporter and ferrochelatase activity to enhance aminolevulinic acid-protoporphyrin IX fluorescence-guided tumor detection and resection (2022), Methods Mol. Biol., 2394, 823-835.
[Abril 2021] Abril, B.; Sanchez-Torres, E.A.; Bou, R.; Garcia-Perez, J.V.; Benedito, J. Ultrasound intensification of ferrochelatase extraction from pork liver as a strategy to improve ZINC-protoporphyrin formation (2021), Ultrason. Sonochem., 78, 105703.